Ortholog: Pseudomonas phage DNA polymerase exonuclease subunit
KEGG ortholog K27279

Functional classification:
  KEGG Orthology (KO) > Not Included in Pathway or Brite > Unclassified: genetic information processing > Viral proteins
